Reaction: 1-(9Z-octadecenoyl)-2-(9Z,12Z,15Z-octadecatrienoyl)-sn-glycero-3-phospho-1D-myo-inositol (MNXM1369091) [side 1] + H(+) (MNXM1) [side 2] + ADP (MNXM40333) [side 2] + phosphate (MNXM9) [side 2] = 1-(9Z-octadecenoyl)-2-(9Z,12Z,15Z-octadecatrienoyl)-sn-glycero-3-phospho-1D-myo-inositol (MNXM1369091) [side 2] + ATP (MNXM3) [side 2] + H2O (WATER) [side 2]
Mass and charge balanced. Transport between compartments.
Compounds:
- 1-(9Z-octadecenoyl)-2-(9Z,12Z,15Z-octadecatrienoyl)-sn-glycero-3-phospho-1D-myo-inositol (MNXM1369091; slm:000018776), C45H78O13P, charge -1, SMILES CC/C=C\C/C=C\C/C=C\CCCCCCCC(=O)O[C@H](COC(=O)CCCCCCC/C=C\CCCCCCCC)COP(=O)([O-])O[C@@H]1[C@H](O)[C@H](O)[C@@H](O)[C@H](O)[C@H]1O
- H(+) (MNXM1; mnx:PROTON), H, charge 1, SMILES [H+]
- ADP (MNXM40333; chebi:456216), C10H12N5O10P2, charge -3, SMILES NC1=NC=NC2=C1N=CN2[C@@H]1O[C@H](COP(=O)([O-])OP(=O)([O-])[O-])[C@@H](O)[C@H]1O
- phosphate (MNXM9; chebi:43474), HO4P, charge -2, SMILES [H]OP(=O)([O-])[O-]
- ATP (MNXM3; chebi:30616), C10H12N5O13P3, charge -4, SMILES NC1=NC=NC2=C1N=CN2[C@@H]1O[C@H](COP(=O)([O-])OP(=O)([O-])OP(=O)([O-])[O-])[C@@H](O)[C@H]1O
- H2O (WATER; mnx:WATER), H2O, charge 0, SMILES [H]O[H]

The same reaction in each source database:
- ModelSEED: H2O [inside] + ATP [inside] + 1-(9Z-octadecenoyl)-2-(9Z,12Z,15Z-octadecatrienoyl)-sn-glycero-3-phospho-(1'-myo-inositol) [inside] = ADP [inside] + Phosphate [inside] + H+ [inside] + 1-(9Z-octadecenoyl)-2-(9Z,12Z,15Z-octadecatrienoyl)-sn-glycero-3-phospho-(1'-myo-inositol) [outside]

Names: Mg2+-ATPase; 3.6.3.1-RXN.ce.metaexp.CPD-8329_CPD-8329; ATP phosphohydrolase (phospholipid-flipping); aminophospholipid-transporting ATPase; flippase; phospholipid-translocating ATPase
EC numbers: 3.6.3.1 (Transferred entry: 7.6.2.1)
Source identifiers: ModelSEED rxn18266
MetaNetX MNXR174593
